MNXR178720: TRANS-RXNAVI-26433.ce.brachyexp.CPD-10314_CPD-10314

Reaction: UDP-2,3-diacetamido-2,3-dideoxy-alpha-D-mannuronate (MNXM5322) [side 1] = UDP-2,3-diacetamido-2,3-dideoxy-alpha-D-mannuronate (MNXM5322) [side 2]
Mass and charge balanced. Transport between compartments.
Compounds:
- UDP-2,3-diacetamido-2,3-dideoxy-alpha-D-mannuronate (MNXM5322; chebi:58746), C19H25N4O18P2, charge -3, SMILES CC(=O)N[C@@H]1[C@@H](OP(=O)([O-])OP(=O)([O-])OC[C@H]2O[C@@H](N3C=CC(=O)NC3=O)[C@H](O)[C@@H]2O)O[C@H](C(=O)[O-])[C@@H](O)[C@@H]1NC(C)=O

The same reaction in each source database:
- ModelSEED rxn29384 (TRANS-RXNAVI-26433.ce.brachyexp.CPD-10314_CPD-10314): UDP-2,3-diacetamido-2,3-dideoxy-alpha-D-mannuronate [outside] = UDP-2,3-diacetamido-2,3-dideoxy-alpha-D-mannuronate [inside]
